Pathway: fatty acid biosynthesis
Organism: Prochlorococcus marinus (strain NATL1A)

Class: Lipid metabolism

Member: Acyl carrier protein, gene acpP (NATL1_20601), UniProt A2C556
  Location: Cytoplasm
  Function: Carrier of the growing fatty acid chain in fatty acid biosynthesis.
  Evidence for the pathway: by sequence model
